PWWP3A (melanoma associated antigen (mutated) 1)
Signalling relations curated in SPIKE. Organism: Homo sapiens.

Upstream: ATM regulates (effect not stated) PWWP3A by phosphorylation [Matsuoka 2007, PMID 17525332]
Interacts with: TRAF2 (Y2H) [PMID 16189514]